# rno-miR-133b-5p

Organism: Rattus norvegicus
Source: miRTarBase
Content: experimentally tested microRNA to target interactions; genes are those of the organism named

Repressed targets with strong evidence (1):
- Hspa4 (heat shock protein family A (Hsp70) member 4): qRT-PCR, Western blot; PMID 26280272
